# NADH-dependent peroxiredoxin subunit F
KEGG ortholog K03387
Symbol: ahpF
EC: 1.8.1.-

Functional classification
- KEGG Orthology (KO) > Not Included in Pathway or Brite > Unclassified: metabolism > Enzymes with EC numbers

Genes in model organisms
- Escherichia coli K-12 MG1655: ahpF
- Bacillus subtilis subsp. subtilis 168: ahpF
- Pseudomonas aeruginosa PAO1: ahpF

Cross-references
- COG: COG3634

References
- Loprasert S et al. Isolation and analysis of the Xanthomonas alkyl hydroperoxide reductase gene and the peroxide sensor regulator genes ahpC and ahpF-oxyR-orfX. J Bacteriol 179:3944-9 (1997) PMID:9190810
- Nartey W et al. NMR studies reveal a novel grab and release mechanism for efficient catalysis of the bacterial 2-Cys peroxiredoxin machinery. FEBS J 282:4620-38 (2015) doi:10.1111/febs.13522
